MNXR146411: serine ammonia-lyase (pyruvate-forming)

Reaction: pyruvate (MNXM23) + NH4(+) (MNXM729302) = serine (MNXM737786)
Mass and charge balanced.
EC numbers: 4.3.1.15 (diaminopropionate ammonia-lyase)

The same reaction in each source database:
- KEGG R00223 (serine ammonia-lyase (pyruvate-forming)): Serine <=> Pyruvate + Ammonia
- ModelSEED rxn35580 (serine ammonia-lyase (pyruvate-forming); R00223): DL-Serine = NH3 + Pyruvate
